MNXR185235: reaction in the MetaNetX namespace

Reaction: (4S)-4-(5,5-dimethylcyclohex-1-en-1-yl)cyclohex-1-ene-1-carbaldehyde + Reduced flavin + O2 = Flavin + zealexin A1 + H2O
Not balanced or not checked.
Compounds:
- (4S)-4-(5,5-dimethylcyclohex-1-en-1-yl)cyclohex-1-ene-1-carbaldehyde (MNXM10158; chebi:141851), C15H22O, charge 0, SMILES CC1(C)CCC=C([C@@H]2CC=C(C=O)CC2)C1
- Reduced flavin (MNXM728242; seedM:cpd21035), C12H11N4O2*, charge 0, SMILES [*]N1C2=CC(C)=C(C)C=C2NC2C(=O)NC(=O)N=C21
- O2 (MNXM735438; chebi:15379), O2, charge 0, SMILES O=O
- Flavin (MNXM729101; seedM:cpd11630), C12H9N4O2*, charge 0, SMILES [*]N1C2=CC(C)=C(C)C=C2N=C2C(=O)NC(=O)N=C21
- zealexin A1 (MNXM7886; chebi:141852), C15H21O2, charge -1, SMILES CC1(C)CCC=C([C@@H]2CC=C(C(=O)[O-])CC2)C1
- H2O (WATER; mnx:WATER), H2O, charge 0, SMILES [H]O[H]

The same reaction in each source database:
- ModelSEED rxn43563: O2 + Reduced flavin + 4-(5,5-dimethylcyclohex-1-en-1-yl)cyclohex-1-ene-1-carbaldehyde = H2O + 2 H+ + Flavin + 4-(5,5-dimethylcyclohex-1-en-1-yl)-cyclohex-1-ene-1-carboxylic acid
